Amino acid(Arg-) (cpd19021) in ModelSEED biochemistry

formula C6H15N4O2, charge 1, mass 174.0; SMILES NC(=[NH2+])NCCCC([NH3+])C(=O)[O-]; InChIKey ODKSFYDXXFIFQN-UHFFFAOYSA-O

Synonyms: 2-Amino-5-guanidinovaleric acid; Arginine

KEGG C02385

Formed in:
- Arginosuccinate <=> Fumarate + Amino acid(Arg-) (rxn33989, EC 4.3.2.1)
- ADP [inside] + Amino acid(Arg-) [outside] => ATP [inside] + Amino acid(Arg-) [inside] (rxn34136)
- ADP [inside] + Amino acid(Arg-) [inside] => ATP [inside] + Amino acid(Arg-) [outside] (rxn34137)
- H2O + beta-Alanyl-L-arginine <=> beta-Alanine + Amino acid(Arg-) (rxn39435)
Consumed in:
- D-Serine + Amino acid(Arg-) => D-Lombricine + Ornithine (rxn39369)